MNXR143854: steviol UDP glucosyltransferase

Reaction: UDP (MNXM1102128) + H(+) (MNXM1) + steviolmonoside (MNXM819938) = UDP-alpha-D-glucose (MNXM1364019) + steviol (MNXM740647)
Mass and charge balanced.
EC numbers: 2.4.1

The same reaction in each source database:
- MetaCyc RXN-13511 (steviol UDP glucosyltransferase): UDP-alpha-D-glucose + steviol => steviolmonoside + UDP + H+
- Rhea 61732: steviol + UDP-alpha-D-glucose = steviolmonoside + UDP + H(+)
- ModelSEED rxn40654 (steviol UDP glucosyltransferase): UDP-glucose + (14alpha)-13-hydroxykaur-16-en-18-oic-acid = UDP + 19-O-beta-D-glucopyranosyl steviol
